# Irigenin
KEGG compound C17957

## Properties
  Formula: C18H16O8
  Exact mass: 360.0845
  Mol weight: 360.31

## Classification
  Lipids > PK  Polyketides > PK12 Flavonoids > PK1205 Isoflavonoids

## Cross-references
  CAS: 548-76-5
  PubChem: 96024177
  LIPIDMAPS: LMPK12050417
  KNApSAcK: C00009485
  NIKKAJI: J6.451C
